A lipid-related gene of Mus musculus (LIPID MAPS Proteome Database).

EC Number: 2.4.1.-
Function: Has a beta-1,3-N-acetylglucosaminyltransferase activity for type 2 oligosaccharides. {ECO:0000250}.
Pathway: Protein modification; protein glycosylation.
Similarity: Belongs to the glycosyltransferase 31 family. {ECO:0000305}.
Subcellular Location: Golgi apparatus membrane {ECO:0000250}; Single-pass type II membrane protein {ECO:0000250}.
KEGG pathways: Glycosphingolipid biosynthesis - lacto and neolacto series; Metabolic pathways
Reactome pathways: Keratan sulfate biosynthesis; Keratan sulfate/keratin metabolism
GO function: galactosyltransferase activity (IEA)
GO process: protein glycosylation (IEA)
GO component: Golgi apparatus (IEA); integral component of membrane (IEA)
Domains: Glycosyl transferase, family 31

Together, these records describe B3gnt4, UDP-GlcNAc:betaGal beta-1,3-N-acetylglucosaminyltransferase 4 (Mus musculus).